N-(2-chlorophenylpropyl)-1-(3-methoxyphenyl)ethylamine
organism not stated, Comparative Toxicogenomics Database, MeSH C107873

Interactions in context:
- N-(2-chlorophenylpropyl)-1-(3-methoxyphenyl)ethylamine binds to and results in increased activity of CASR protein (PMID 27667315)
